MNXR173229: ATP:L-arabinose 1-phosphotransferase

Reaction: beta-L-arabinose 1-phosphate (MNXM1105775) + H(+) (MNXM1) + ADP (MNXM40333) = ATP (MNXM3) + alpha-L-arabinofuranose (MNXM735718)
Mass and charge balanced.
Compounds:
- beta-L-arabinose 1-phosphate (MNXM1105775; chebi:57521), C5H9O8P, charge -2, SMILES O=P([O-])([O-])O[C@H]1OC[C@H](O)[C@H](O)[C@H]1O
- H(+) (MNXM1; mnx:PROTON), H, charge 1, SMILES [H+]
- ADP (MNXM40333; chebi:456216), C10H12N5O10P2, charge -3, SMILES NC1=NC=NC2=C1N=CN2[C@@H]1O[C@H](COP(=O)([O-])OP(=O)([O-])[O-])[C@@H](O)[C@H]1O
- ATP (MNXM3; chebi:30616), C10H12N5O13P3, charge -4, SMILES NC1=NC=NC2=C1N=CN2[C@@H]1O[C@H](COP(=O)([O-])OP(=O)([O-])OP(=O)([O-])[O-])[C@@H](O)[C@H]1O
- alpha-L-arabinofuranose (MNXM735718; chebi:28772), C5H10O5, charge 0, SMILES OC[C@@H]1O[C@@H](O)[C@H](O)[C@H]1O
EC numbers: 2.7.1.46 (L-arabinokinase)

The same reaction in each source database:
- ModelSEED rxn15235 (ATP:L-arabinose 1-phosphotransferase; L-arabinokinase; L-arabinokinase (phosphorylating); R01754): ATP + alpha-L-Arabinose = ADP + H+ + beta-L-Arabinose 1-phosphate
